MNXR162889: Triacylglycerol lipase extracellular hexadecanoate

Reaction: hexadecanoate (MNXM108) + 1,2-dihexadecanoyl-sn-glycerol (MNXM3132) = Triacylglycerol hexadecanoate (MNXM1094171) + H2O (WATER)
Not balanced or not checked.
Compounds:
- hexadecanoate (MNXM108; chebi:7896), C16H31O2, charge -1, SMILES CCCCCCCCCCCCCCCC(=O)[O-]
- 1,2-dihexadecanoyl-sn-glycerol (MNXM3132; chebi:82929), C35H68O5, charge 0, SMILES CCCCCCCCCCCCCCCC(=O)OC[C@H](CO)OC(=O)CCCCCCCCCCCCCCC
- Triacylglycerol hexadecanoate (MNXM1094171; biggM:tag160)
- H2O (WATER; mnx:WATER), H2O, charge 0, SMILES [H]O[H]

The same reaction in each source database:
- BiGG TAGLIPA160ex (Triacylglycerol lipase extracellular hexadecanoate): H+ + Hexadecanoate (n-C16:0) + 1,2-Diacyl-sn-glycerol (dihexadecanoyl, n-C16:0) = H2O H2O + Triacylglycerol  hexadecanoate
